One subsystem of OptFlux repository model iOD907, a genome-scale metabolic model of Kluyveromyces lactis NRRL Y-1140: 1 reaction and 1 gene.

- C00269 CDP-diacylglycerol + C00137 myo-Inositol -> C00055 CMP + C01194 1-Phosphatidyl-D-myo-inositol in the cytoplasmic. R01802 C3 (CDP-diacylglycerol+myo-Inositol=>CMP+1-Phosphatidyl-D-myo-inositol) (EC 2.7.8.11), encoded by PIS1_KLULA_KLLA0D15037g.

Subsystem: Glycerophospholipid metabolism and Inositol phosphate metabolism